iECS88_1305: Lipopolysaccharide Biosynthesis Recycling
Organism: Escherichia coli S88
2 reactions and 6 genes.

1. Phosphoethanolamine lipid IVa transport via vector periplasm to extracellular (ENLIPIDAt1ex)
   Periplasmic lipid A binding protein + 1' Phosphoethanolamin lipidIVa -> 1' Phosphoethanolamin lipidIVa  (periplasm)
   Genes: (lptB and yjgP and yjgQ) or (lptB and yjgP and yjgQ and yrbK)

2. Phosphoethanolamine lipid IVa transport via vector periplasm to extracellular (ENLIPIDAt2ex)
   1' Phosphoethanolamin lipidIVa [periplasm] -> Periplasmic lipid A binding protein [periplasm] + 1' Phosphoethanolamin lipidIVa [extracellular space]
   Genes: imp and rlpB